Curated chemical-gene interactions, Comparative Toxicogenomics Database
Organism: Rattus norvegicus

The compound results in decreased expression of mRNA:
- Myc (PMID 27496854)

The compound results in increased expression of mRNA:
- Vegfa (PMID 17287592)

Interactions in context:
- the compound inhibits the reaction [[Cadmium Chloride results in increased abundance of Cadmium] which results in decreased expression of AR mRNA] (PMID 29527696)
- the compound inhibits the reaction [Fluorides results in decreased expression of BAX protein] (PMID 34227456)
- the compound inhibits the reaction [Fluorides results in increased expression of BCL2 protein] (PMID 34227456)
- the compound inhibits the reaction [Fluorides results in decreased expression of BDNF protein] (PMID 34227456)
- the compound inhibits the reaction [Fluorides results in decreased expression of CASP3 protein] (PMID 34227456)
- the compound inhibits the reaction [Fluorides results in decreased expression of CASP6 protein] (PMID 34227456)
- the compound inhibits the reaction [Fluorides results in decreased expression of CASP9 protein] (PMID 34227456)
- the compound inhibits the reaction [Cisplatin results in decreased activity of CAT protein] (PMID 20369241)
- the compound inhibits the reaction [Fluorides results in decreased activity of CAT protein] (PMID 34227456)
- the compound inhibits the reaction [Tartrazine results in decreased activity of CAT protein] (PMID 26190785)
- the compound inhibits the reaction [[Cadmium Chloride results in increased abundance of Cadmium] which results in decreased expression of CYP11A1 mRNA] (PMID 29527696)
- the compound inhibits the reaction [[Cadmium Chloride results in increased abundance of Cadmium] which results in decreased expression of CYP17A1 mRNA] (PMID 29527696)
- the compound inhibits the reaction [Paclitaxel results in increased expression of E2F1 mRNA] (PMID 27496854)
- the compound inhibits the reaction [[Cadmium Chloride results in increased abundance of Cadmium] which results in decreased expression of FSHB protein] (PMID 29527696)
- the compound inhibits the reaction [[Cadmium Chloride results in increased abundance of Cadmium] which results in decreased expression of FSHR mRNA] (PMID 29527696)
- the compound inhibits the reaction [Fluorides results in increased expression of GSK3B protein] (PMID 34227456)
- the compound inhibits the reaction [[Cadmium Chloride results in increased abundance of Cadmium] which results in decreased expression of HDC mRNA] (PMID 29527696)
- the compound inhibits the reaction [[Cadmium Chloride results in increased abundance of Cadmium] which results in decreased expression of HSD3B1 mRNA] (PMID 29527696)
- the compound inhibits the reaction [Fructose results in increased expression of INS1 protein] (PMID 18981581)
- the compound inhibits the reaction [[Cadmium Chloride results in increased abundance of Cadmium] which results in decreased expression of LHCGR mRNA] (PMID 29527696)
- the compound inhibits the reaction [Paclitaxel results in decreased expression of MYC mRNA] (PMID 27496854)
- the compound inhibits the reaction [Fluorides results in decreased expression of NFE2L2 protein] (PMID 34227456)
- the compound inhibits the reaction [Fluorides results in increased expression of RELA protein] (PMID 34227456)
- the compound inhibits the reaction [[Cadmium Chloride results in increased abundance of Cadmium] which results in decreased expression of STAR mRNA] (PMID 29527696)
- the compound inhibits the reaction [[Cadmium Chloride results in increased abundance of Cadmium] which results in increased expression of TNF mRNA] (PMID 29527696)

Effects on cell and tissue processes:
- the compound inhibits the reaction [[[Cadmium Chloride results in increased abundance of Cadmium] which results in increased detection of oxidative stress] which results in decreased abundance of Glutathione], in Serum (PMID 29527696)
- the compound inhibits the reaction [[[Cadmium Chloride results in increased abundance of Cadmium] which results in increased detection of oxidative stress] which results in increased abundance of Malondialdehyde], in Serum (PMID 29527696)
- the compound inhibits the reaction [[[Cadmium Chloride results in increased abundance of Cadmium] which results in increased detection of oxidative stress] which results in increased abundance of Nitric Oxide], in Serum (PMID 29527696)
- the compound inhibits the reaction [[Fluorides results in increased detection of oxidative stress] which results in increased abundance of Malondialdehyde], in Heart (PMID 34227456)
- the compound inhibits the reaction [[Tartrazine affects gamma-aminobutyric acid metabolic process] which results in decreased abundance of gamma-Aminobutyric Acid], in Brain (PMID 26190785)
- the compound inhibits the reaction [[Fluorides affects glutathione metabolic process] which results in decreased abundance of Glutathione], in Heart (PMID 34227456)
- the compound inhibits the reaction [[Paclitaxel results in increased membrane lipid catabolic process] which results in increased abundance of Malondialdehyde], in Liver (PMID 27496854)
- the compound inhibits the reaction [[Tartrazine affects membrane lipid catabolic process] which results in increased abundance of Malondialdehyde], in Brain (PMID 26190785)
- the compound inhibits the reaction [Paclitaxel results in increased negative regulation of superoxide dismutase activity], in Liver (PMID 27496854)
- the compound inhibits the reaction [Tartrazine results in increased negative regulation of superoxide dismutase activity], in Brain (PMID 26190785)
- the compound inhibits the reaction [Tartrazine results in increased positive regulation of apoptotic process], in Cerebral Cortex (PMID 26190785)
- the compound inhibits the reaction [Paclitaxel results in increased positive regulation of protein oxidation], in Liver (PMID 27496854)
- the compound results in increased positive regulation of superoxide dismutase activity, in Liver (PMID 27496854)
- the compound inhibits the reaction [[Cadmium Chloride results in increased abundance of Cadmium] which results in decreased spermatogenesis], in Epididymis, Spermatozoa (PMID 29527696)
- the compound inhibits the reaction [[Cadmium Chloride results in increased abundance of Cadmium] which results in decreased sperm motility], in Epididymis, Spermatozoa (PMID 29527696)
- the compound inhibits the reaction [[[Cadmium Chloride results in increased abundance of Cadmium] which affects testosterone biosynthetic process] which results in decreased abundance of Testosterone], in Serum (PMID 29527696)

Compound: royal jelly (MeSH C058787)
